Leeuwen2007 - Elucidating the interactions between the adhesive and transcriptional functions of beta-catenin in normal and cancerous cells (BioModels MODEL2001090001)

Organism: Homo sapiens
Publication: PMID 17382967
Annotated as: NCIT:C17478

Elucidating the interactions between the adhesive and transcriptional functions of beta-catenin in normal and cancerous cells. van Leeuwen IM1, Byrne HM, Jensen OE, King JR. Author information
Abstract
Wnt signalling is involved in a wide range of physiological and pathological processes. The presence of an extracellular Wnt stimulus induces cytoplasmic stabilisation and nuclear translocation of beta-catenin, a protein that also plays an essential role in cadherin-mediated adhesion. Two main hypotheses have been proposed concerning the balance between beta-catenin's adhesive and transcriptional functions: either beta-catenin's fate is determined by competition between its binding partners, or Wnt induces folding of beta-catenin into a conformation allocated preferentially to transcription. The experimental data supporting each hypotheses remain inconclusive. In this paper we present a new mathematical model of the Wnt pathway that incorporates beta-catenin's dual function. We use this model to carry out a series of in silico experiments and compare the behaviour of systems governed by each hypothesis. Our analytical results and model simulations provide further insight into the current understanding of Wnt signalling and, in particular, reveal differences in the response of the two modes of interaction between adhesion and signalling in certain in silico settings. We also exploit our model to investigate the impact of the mutations most commonly observed in human colorectal cancer. Simulations show that the amount of functional APC required to maintain a normal phenotype increases with increasing strength of the Wnt signal, a result which illustrates that the environment can substantially influence both tumour initiation and phenotype.

Compartments: compartment (size 1)

Species
- D: initial 0.67; GO:1904713
- X: initial 0.067; UniProt O15169 AXIN1
- C0: initial 2.54; UniProt P35222 CTNNB1
- A: initial 10; NCIT:C16393
- Cu: initial 0.45; GO:1904713
- CA: initial 18.14; GO:0098635
- C0T: initial 2.54; UniProt P35222 CTNNB1
- T: initial 25
- Y: initial 0.48; GO:O15169
- Cc: initial 0; UniProt P35222 CTNNB1
- CcT: initial 0; GO:0016342

Reactions
1. assembly of active destruction complexes: X => D
   rate = compartment * function_for_mass_action(sD, X)
   GO:1904885
2. APC-independent degradation of open-form bCatenin: C0 => (nothing)
   rate = compartment * function_for_mass_action(dC, C0)
   GO:0031145
3. Elimination of adhesion molecules: A => (nothing)
   rate = compartment * function_for_mass_action(dA, A)
   NCIT:C17597
4. Elimination of Ser/Thr-phosphorylated bCatenin: Cu => (nothing)
   rate = compartment * function_for_mass_action(du, Cu)
   GO:0043539
5. Dissociation of adhesion-complexes: CA => C0 + A
   rate = compartment * function_for_mass_action(dCA, CA)
   GO:0009056
6. Dissociation of C0T complexes: C0T => C0 + T
   rate = compartment * dCT * C0T
   NCIT:C61559
7. Target gene elimination: Y => (nothing)
   rate = compartment * function_for_mass_action(dY, Y)
   GO:0031049
8. APC-independent degradation of closed-form bCatenin: Cc => (nothing)
   rate = compartment * function_for_mass_action(dC, Cc)
   GO:0031145
9. Dissociation of CcT complexes: CcT => Cc + T
   rate = compartment * function_for_mass_action(dCT, CcT)
   NCIT:C61559
10. elimination of transcription molecules: T => (nothing)
   rate = compartment * function_for_mass_action(dT, T)
   GO:0031049
11. bcatenin de novo synthesis: (nothing) => C0
   rate = compartment * function_for_constant_flux(sC)
   NCIT:C61408
12. De nove synthesis of adhesion molecules: (nothing) => A
   rate = compartment * function_for_constant_flux(sA)
   NCIT:C61408
13. De novo synthesis of transcription molecules: (nothing) => T
   rate = compartment * function_for_constant_flux(sT)
   NCIT:C61408
14. Axin de novo synthesis: (nothing) => X
   rate = compartment * function_for_constant_flux(sX)
   NCIT:C18177
15. dissociation of active destruction complexes: D => X
   rate = compartment * function_for_Wnt_impact(dDx, W, D)
   NCIT:C61559
16. Axin elimination: X => (nothing)
   rate = compartment * function_for_Wnt_impact(dX, W, X)
   NCIT:C18177
17. inhibition of destruction complex (without axin release): D => (nothing)
   rate = compartment * function_for_Wnt_impact(dD, W, D)
   GO:0030877
18. assembly of adhesion-complexes: C0 + A => CA
   rate = compartment * function_for_complex_assembly(sCA, C0, A)
   NCIT:C63548
19. assembly of C0T complexes: C0 + T => C0T
   rate = compartment * function_for_complex_assembly(sCT, C0, T)
   NCIT:C63548
20. assembly of CcT complexes: Cc + T => CcT
   rate = compartment * function_for_complex_assembly(sCT, Cc, T)
   NCIT:C63548
21. open-form bcatenin Ser/Thr-phosphorylation: C0 => Cu
   modifier: D (raises the rate)
   rate = compartment * function_for_bcatenin_Ser_Thr_phosphorylation(pu, D, C0, CF, KD)
   GO:0043539
22. closed-form bcatenin Ser/Thr-phosphorylation: Cc => Cu
   modifier: D (raises the rate)
   rate = compartment * function_for_bcatenin_Ser_Thr_phosphorylation(pu, D, Cc, CF, KD)
   GO:0008013
23. target protein de novo synthesis: (nothing) => Y
   rate = compartment * function_for_target_protein_de_novo_synthesis(sY, CT, KT)
   NCIT:C28354
24. bCatenin Tyr-phosphoryltion (production of closed-form): C0 => Cc
   rate = compartment * function_for_bCatenin_Tyr_phosphoryltion__production_of_closed_form(pc, W, C0, Kc)
   GO:0008013

Rules and equations
- CF = Cc + C0
- CT = CcT + C0T

Functions
- function_for_Wnt_impact(d, W, substrate) = d * W * substrate
- function_for_mass_action(k, substrate) = k * substrate
- function_for_complex_assembly(S, substrate1, substrate2) = S * substrate1 * substrate2
- function_for_constant_flux(S) = S
- function_for_bcatenin_Ser_Thr_phosphorylation(pu, D, C, CF, KD) = pu * D * C / (CF + KD)
- function_for_target_protein_de_novo_synthesis(Sy, CT, KT) = Sy * CT / (CT + KT)
- function_for_bCatenin_Tyr_phosphoryltion__production_of_closed_form(pc, W, C0, KC) = pc * W * C0 / (C0 + KC)

Parameters
sA = 20; sCA = 250; sC = 25; sCT = 30; sD = 100; sT = 10; sX = 10; sY = 10; dA = 2; dCA = 350; dC = 1; dCT = 750
dD = 5; dDx = 5; dT = 0.4; du = 50; dX = 100; dY = 1; Kc = 200; KD = 5; KT = 50; pc = 0; pu = 100; nuD = 5
nuDx = 5; nuX = 200; W = 0